MNXR143818: GumD

Reaction: UMP + alpha-D-Glc-PP-Und = UDP-alpha-D-glucose + di-trans,octa-cis-undecaprenyl phosphate
Mass and charge balanced.
Compounds:
- UMP (MNXM1104823; chebi:57865), C9H11N2O9P, charge -2, SMILES O=C1C=CN([C@@H]2O[C@H](COP(=O)([O-])[O-])[C@@H](O)[C@H]2O)C(=O)N1
- alpha-D-Glc-PP-Und (MNXM13279; metacycM:CPD-12773), C61H100O12P2, charge -2, SMILES C/C=C(/C)CC/C=C(/C)CC/C=C(/C)CC/C=C(/C)CC/C=C(/C)CC/C=C(/C)CC/C=C(/C)CC/C=C(/C)CC/C=C(\C)CC/C=C(\C)CC/C=C(\C)COP(=O)([O-])OP(=O)([O-])O[C@H]1O[C@H](CO)[C@@H](O)[C@H](O)[C@H]1O
- UDP-alpha-D-glucose (MNXM1364019; chebi:58885), C15H22N2O17P2, charge -2, SMILES O=C1C=CN([C@@H]2O[C@H](COP(=O)([O-])OP(=O)([O-])O[C@H]3O[C@H](CO)[C@@H](O)[C@H](O)[C@H]3O)[C@@H](O)[C@H]2O)C(=O)N1
- di-trans,octa-cis-undecaprenyl phosphate (MNXM1372532; chebi:60392), C55H89O4P, charge -2, SMILES CC(C)=CCC/C(C)=C/CC/C(C)=C/CC/C(C)=C\CC/C(C)=C\CC/C(C)=C\CC/C(C)=C\CC/C(C)=C\CC/C(C)=C\CC/C(C)=C\CC/C(C)=C\COP(=O)([O-])[O-]
EC numbers: 2.7.8.31 (undecaprenyl-phosphate glucose phosphotransferase)

The same reaction in each source database:
- MetaCyc RXN-11791: UDP-alpha-D-glucose + di-trans,octa-cis-undecaprenyl phosphate => UMP + alpha-D-Glc-PP-Und
- ModelSEED rxn22138 (GumD; RXN-11791.c; UDP-glucose:ditrans,octacis-undecaprenyl-phosphate glucose phosphotransferase; undecaprenyl-phosphate glucose phosphotransferase; undecaprenylphosphate glucosylphosphate transferase): di-trans,poly-cis-Undecaprenyl phosphate + UDP-GLUCOSE = UMP + alpha-D-glucopyranosyl-diphosphoundecaprenol
- ModelSEED rxn37093 (GumD; RXN-11791.c.metaexp.CPD-12575; UDP-glucose:ditrans,octacis-undecaprenyl-phosphate glucose phosphotransferase; undecaprenyl-phosphate glucose phosphotransferase; undecaprenylphosphate glucosylphosphate transferase): UDP-glucose + di-trans,poly-cis-Undecaprenyl phosphate = UMP + alpha-D-glucopyranosyl-diphosphoundecaprenol
